MNXR185023: epoxyqueuosine reductase

Reaction: an epoxyqueuosine34 in tRNA + a reduced two electron carrier = tRNAs-Asp-with-queuosine + Acceptor + H2O
Not balanced or not checked.
Compounds:
- an epoxyqueuosine34 in tRNA (MNXM13192; metacycM:tRNAs-containing-epoxy-quenosine), C17H22N5O14P2*2, charge -1, SMILES [*]OP(=O)([O-])OC[C@H]1O[C@@H](N2C=C(C[NH2+]C3[C@@H](O)[C@@H](O)[C@@H]4O[C@H]34)C3=C2N=C(N)NC3=O)[C@H](O)[C@@H]1OP(=O)([O-])O[*]
- a reduced two electron carrier (MNXM36; metacycM:Donor-H2), H4*, charge 0, SMILES [H][*]([H])([H])[H]
- tRNAs-Asp-with-queuosine (MNXM722287; seedM:cpd28597), C17H21N5O13P2*2, charge -2, SMILES [*]OP(=O)([O-])OC[C@H]1O[C@@H](N2C=C(CNC3C=C[C@H](O)[C@@H]3O)C3=C2N=C(N)NC3=O)[C@H](O)[C@@H]1OP(=O)([O-])O[*]
- Acceptor (MNXM8975; keggC:C00028)
- H2O (WATER; mnx:WATER), H2O, charge 0, SMILES [H]O[H]
EC numbers: 1.17.99.6 (epoxyqueuosine reductase)

The same reaction in each source database:
- ModelSEED rxn43216: H2O + Acceptor + tRNAs-Asp-with-queuosine = Donor-H2 + tRNAs-containing-epoxy-quenosine
